A pathway in Pan troglodytes.

How the pathway is wired:
- (GNAS, GNAL) -> (ADCY3, ADCY5, ADCY4, ADCY6, ADCY2, ADCY9, ADCY1, ADCY8, ADCY7)
- (ADCY3, ADCY5, ADCY4, ADCY6, ADCY2, ADCY9, ADCY1, ADCY8, ADCY7) -> cAMP
- cAMP -> (PRKAR2B, PRKAR1B, PRKAR1A, PRKACB, PRKAR2A, PRKACA, PRKACG)
- (PRKAR2B, PRKAR1B, PRKAR1A, PRKACB, PRKAR2A, PRKACA, PRKACG) -> Transcription (dashed line)
- (GNAO1, GNAZ, GNAI1, GNAI3, GNAI2) -| (ADCY3, ADCY5, ADCY4, ADCY6, ADCY2, ADCY9, ADCY1, ADCY8, ADCY7)
- (GNAO1, GNAZ, GNAI1, GNAI3, GNAI2) -> KCNJ3
- (GNAQ, GNA14, GNA11, GNA15) -> PLCB3
- PLCB3 -> DAG (dashed line)
- PLCB3 -> IP3
- PLCB3 -> (RRAS, NRAS, HRAS, KRAS) (dashed line)
- DAG -> (PRKCD, PRKCB1, PRKCH, PRKD1, PRKD3, PRKCQ, PRKCE, PRKCG, PRKCA, PRKCI, PRKCZ)
- (PRKCD, PRKCB1, PRKCH, PRKD1, PRKD3, PRKCQ, PRKCE, PRKCG, PRKCA, PRKCI, PRKCZ) -> Cell Response (dashed line)
- IP3 -> ITPR1
- ITPR1 -> Ca²⁺
- Ca²⁺ -> (PRKCD, PRKCB1, PRKCH, PRKD1, PRKD3, PRKCQ, PRKCE, PRKCG, PRKCA, PRKCI, PRKCZ)
- Ca²⁺ -> (PPP3CC, PPP3CA)
- Ca²⁺ -> CALM1
- (PPP3CC, PPP3CA) -> Transcription (dashed line)
- CALM1 -> Cell Response (dashed line)
- (GNA13, GNA12) -> ARHGEF1
- ARHGEF1 -> RHOA
- RHOA -> SLC9A1 (dashed line)
- SLC9A1 -> Cytoskeletal Changes (dashed line)
- cAMP Phosphodiesterases -| cAMP

Also drawn, without a connecting line: (GNG10, GNG12, GNG11, GNG13, GNGT1, GNGT2, GNG8, GNG7, GNG5 (LOC740817), GNG3, GNG4); (AKAP8, AKAP1, AKAP5, AKAP7, AKAP3, AKAP6, AKAP13, AKAP12, AKAP4, AKAP11, AKAP2, AKAP10, AKAP9); (PDE7B, PDE4A, PDE1B, PDE4D, PDE8B, PDE1A, PDE1C, PDE8A, PDE4C, PDE4B, PDE7A); (GNB3, GNB2, GNB5, GNB1)

Members (90): PRKAR2B, GNG10, PDE7B, ADCY3, ADCY5, GNG12, GNG11, AKAP8, PPP3CC, AKAP1, PRKAR1B, GNAS, PRKCD, GNB3, PDE4A, PDE1B, GNAQ, GNAO1, PDE4D, RRAS, GNA14, AKAP5, GNAZ, ADCY4, PDE8B, NRAS, GNG13, GNGT1, GNB2, PRKAR1A, GNA11, PRKCH, PPP3CA, GNAI1, CALM1, PRKACB, PRKAR2A, GNB5, KCNJ3, PLCB3, AKAP7, GNA13, ADCY6, AKAP3, PDE1A, PDE1C, ADCY2, GNAL, PRKD1, PRKD3, ADCY9, AKAP6, ADCY1, AKAP13, GNA15, PDE8A, AKAP12, RHOA, AKAP4, GNAI3, AKAP11, GNGT2, PRKCQ, PDE4C, GNG8, PRKCE, GNG7, PRKCG, GNB1, PRKCA, PRKCI, LOC740817, GNG3, HRAS, PRKCZ, ARHGEF1, AKAP10, ADCY8, ADCY7, PRKACA, PDE4B, KRAS, PDE7A, AKAP9, GNG4, GNA12, ITPR1, PRKACG, SLC9A1, GNAI2

Compounds: IP3, Ca²⁺, DAG, cAMP

Pathway name: G protein signaling pathways
Organism: Pan troglodytes. WikiPathways WP931.
This pathway was inferred from Homo sapiens pathway WP35(r20751)] with a 70% conversion rate.
Classified as: G protein mediated signaling pathway

G proteins, short for guanine nucleotide-binding proteins, are a family of proteins involved in second messenger cascades.
G proteins are so called because they function as "molecular switches". They alternate from 'inactive' guanosine diphosphate (GDP) to 'active' guanosine triphosphate (GTP), which is a binding state, and which proceeds to regulate downstream cell processes.

Source: Wikipedia

Diagram labels: G12/13; G beta; AKAPs; G gamma; Adenylate Cyclases; Protein Kinase C; Phosphatase 2B; Protein Kinase A
References:
- Neves SR et al. (2002) G protein pathways. Science. PMID 12040175
- Stryer L et al. (1986) G proteins: a family of signal transducers. Annu Rev Cell Biol. PMID 3103658